Pathway figure: Functional Local Renin-Angiotensin System in Human and Rat Periodontal Tissue
Paper: Functional Local Renin-Angiotensin System in Human and Rat Periodontal Tissue. Carlos F. Santos, et al. PLoS One. 2015;10(8):e0134601. PMC4526652, F7
Possible Homo sapiens genes, matched automatically to the figure's text: AGT, AR, ACE

Caption: 1) Periodontal pathogens induce a host-pro-inflammatory response which can affect the RANK-RANKL-OPG axis in bone metabolism. RANKL/OPG balance is an important factor for regulating bone resorption in the periodontal environment. Osteoclast differentiation and activation are driven by the interaction of RANK (receptor activator of nuclear factor-кB) with its ligand, RANKL. Osteoprotegerin (OPG) is a decoy receptor for RANKL that inhibits RANK-RANKL engagement, as previously reviewed by Graves et al. (2011) []. 2) AT1R and AT2R are present in periodontal tissue, including periodontal fibroblasts. Ang I is generated from angiotensinogen (AGT) by renin. Ang II generated from Ang I (by ACE) acts via the AT1R to induce the activation of the ERK pathway which in turn can upregulate the expression of RANKL in osteoblasts leading to a variety of cellular outcomes [,] and possibly enhancing bone resorption. 3) Ang II formation decreased when human gingiva homogenates were incubated with both captopril (ACE inhibitor) and chymostatin. After 14 days of experimentally-induced periodontitis, renin inhibition by treatment with aliskiren or an AT1R antagonist (e.g. losartan) significantly attenuated bone resorption (4), probably decreasing activation of AT1R downstream pathway.
